Relations of Homo sapiens alpha-D-GalNAc-(1->3)-[alpha-L-Fuc-(1->2)]-beta-D-Gal-(1->3)-beta-D-GlcNAc-(1->3)-alpha-D-Gal-(1->4)-beta-D-Gal-(1->4)-beta-D-Glc-(1->1')-Cer in Recon X, through Pathway Commons
Pathway Commons derived these pairs by rule from the database's reactions. Any PMIDs belong to those reactions, and may not test the pair.

alpha-D-GalNAc-(1->3)-[alpha-L-Fuc-(1->2)]-beta-D-Gal-(1->3)-beta-D-GlcNAc-(1->3)-alpha-D-Gal-(1->4)-beta-D-Gal-(1->4)-beta-D-Glc-(1->1')-Cer is produced from UDP-D-galactose(2-) [PMID 10072769].
alpha-D-GalNAc-(1->3)-[alpha-L-Fuc-(1->2)]-beta-D-Gal-(1->3)-beta-D-GlcNAc-(1->3)-alpha-D-Gal-(1->4)-beta-D-Gal-(1->4)-beta-D-Glc-(1->1')-Cer is used to produce alpha-Fuc-(1->2)-[alpha-Fuc-(1->2)-beta-Gal-(1->3)-alpha-GalNAc-(1->3)]-beta-Gal-(1->4)-beta-GlcNAc-(1->3)-beta-Gal-(1->4)-beta-Glc-(1<->1')-Cer [PMID 2118655].
alpha-D-GalNAc-(1->3)-[alpha-L-Fuc-(1->2)]-beta-D-Gal-(1->3)-beta-D-GlcNAc-(1->3)-alpha-D-Gal-(1->4)-beta-D-Gal-(1->4)-beta-D-Glc-(1->1')-Cer reacts with GDP-L-fucose(2-) [PMID 2118655].